EC 4.1.1.28: aromatic-L-amino-acid decarboxylase (BRENDA) (part 7 of 11)
Reaction: L-Dopa = dopamine + CO2

Expression:
- DDC mRNA is transcribed in two different forms, neural and non-neural, due to alternative promoter usage and alternative splicing within the 5'-untranslated region; Homo sapiens [Chalatsa 2011a]
- pyridoxal 5'-phosphate-deficient human SH-SY5Y neuroblastoma cells exhibit reduced levels of aromatic L-amino acid decarboxylase activity and protein but with no alteration in expression; Homo sapiens [Allen 2010]
- the expression of dopa decarboxylase in silkworm is higher during molting stage, and decreases after molting; Bombyx mori [Wang 2013]
- down-regulated (4-deoxypyridoxine reduces aromatic L-amino acid decarboxylase mRNA levels); Homo sapiens [Allen 2010]
- down-regulated (AADC expression in the L-DOPA naive 6-hydroxydopamine-lesioned rats does decrease significantly as compared with intact striata); Rattus norvegicus [Gil 2010]
- down-regulated (both 20-hydroxyecdysone and juvenile hormone regulate DDC expression in the epidermis); Manduca sexta [Hiruma 2009]
- up-regulated (AADC transcript abundance presents a small peak at 110 days after full bloom and then a continuous increase at the berry post-ripening stage); Vitis vinifera x Vitis riparia [Pan 2012]
- up-regulated (after treatment with lipopolysaccharide stimulation, the mRNA expression level of DDC in hemocytes increases 5.5fold at 3 h and 9.8fold at 12 h and then recovers to the baseline level); Azumapecten farreri [Zhou 2011]
- up-regulated (artemisinic acid is able to upregulate the transcriptions of geraniol 10-hydroxylase); Catharanthus roseus [Liu 2014]
- up-regulated (bacterium Vibrio anguillarum challenge can induce the mRNA expression of dopa decarboxylase and dopamine beta hydroxylase in different developmental stages. A significant increase of dopa decarboxylase mRNA is observed in the trochophore larvae at 12 h and in late D-hinged larvae at 24 h post challenge); Azumapecten farreri [Zhou 2012]
- up-regulated (ecdysone cascades regulate DDC expression in the epidermis); Manduca sexta [Hiruma 2009]
- up-regulated (gene expression is induced by L-dopa); Pseudomonas putida [Koyanagi 2012]
- up-regulated (in lung, DDC expression in neuroendocrine differentiated cells is upregulated by Notch-1 receptor-elicited signaling); Homo sapiens [Sanchez-Jimenez 2016]
- up-regulated (significant upregulation in salicylic acid treatment (foliar application of 0.01 and 0.1 mM salicylic acid). Upregulation can result in a higher production rate of vinblastine and vincristine alkaloids); Catharanthus roseus [Soltani 2020]
- up-regulated (silkworm larvae fed with ecdysone hormone show significantly elevatd expression of dopa decarboxylase); Bombyx mori [Wang 2013]
- up-regulated (upregulated in plants inoculated with endophytes); Catharanthus roseus [Pandey 2016]

Localisation:
- a significant number of proteins exist in membrane-associated and soluble forms; Homo sapiens [Kokkinou 2008]
- the enzyme is associated with the membrane in dopamine pro-ducing cells such as neurons, leukocytes and kidney cancer cells; Homo sapiens [Sanchez-Jimenez 2016]
- chloroplast; Nicotiana tabacum [Di Fiore 2002]
- cytoplasm; Homo sapiens [Margiotti 2007]
- cytoplasm (enzyme is mainly expressed and stored in the peripheral plasma area near the nucleus); Bombyx mori [Wang 2013]
- cytosol; Ceratitis capitata, Mus musculus, Nicotiana tabacum, Homo sapiens [Poulikakos 2002, Poulikakos 2001, Di Fiore 2002, Sanchez-Jimenez 2016]
- endoplasmic reticulum; Nicotiana tabacum [Di Fiore 2002]
- membrane; Ceratitis capitata, Mus musculus, Homo sapiens [Poulikakos 2002, Poulikakos 2001, Kokkinou 2008, Kokkinou 2009, Chalatsa 2011b]
- membrane (a population of DDC molecules are intrinsic membrane proteins); Homo sapiens [Kokkinou 2008]
- soluble; Homo sapiens [Kokkinou 2009]

Source tissue:
- immunohistochemic localization study using anti-AADC antibodies with AADC immunoreactivity by the avidin-biotin complex (ABC) peroxidase immunohistochemistry, overview. The diverse morphological characteristics of the AADC cells suggests that they can be further divided into several subtypes; Rattus norvegicus [Ren 2017]
- neuronal and non-neuronal tissues express DDC mRNAs with distinct 5'-UTR due to alternative promotor usage and alternative splicing within the 5'-UTR. Different splicing variants are observed in cancer cells. The human DDC gene is highly expressed in substantia nigra, terminal ileum,colon transverse, kidney cortex, liver, and pancreas; Homo sapiens [Sanchez-Jimenez 2016]
- tissue specificity is proposed to be directed by both alternative promoter usage and alternative splicing; Homo sapiens [Kokkinou 2008]
- abdomen (fat pad, detection of enzyme protein despite of absence of the mRNA sinal after reverse transcription-polymerase chain reaction); Mus musculus [Kubovcakova 2004]
- adductor muscle; Azumapecten farreri [Zhou 2011]
- adrenal gland; Felis catus, Rattus norvegicus, Mus musculus [Bouchard 1979, Zhu 1995, Lopez-Contreras 2008]
- adrenal gland (adrenal medulla); Bos taurus [Nishigaki 1988, Zhu 1995, Nasrin 1992]
- area postrema; Macaca mulatta [Weihe 2006]
- astrocytoma cell; Homo sapiens [Chalatsa 2011a]
- basal ganglion (both the neuronal and the extraneuronal AADC mRNA isoforms are present at early brain developmental stages in the basal ganglia); Sus scrofa [Blechingberg 2010]
- blood (from children with neuroblastoma); Homo sapiens [Traeger 2008]
- blood (sample source for DNA isolation from patients with AADC deficiency); Homo sapiens [Lee 2008]
- blood plasma; Homo sapiens [Chang 2004, Ide 2010]
- bone marrow (rom the posterior iliac crest of children with neuroblastoma); Homo sapiens [Traeger 2008]
- brain; Rattus norvegicus, Felis catus, Bos taurus, Sus scrofa, Macaca mulatta, Homo sapiens, Mus musculus [Christenson 1972, Bouchard 1979, Nishigaki 1988, Zhu 1995, Dluzen 1992, Kitahama 2007, Weihe 2006, Hadjiconstantinou 2008, Matsushita 2009, Lopez-Contreras 2008, Menheniott 2008, Allen 2009, Duchemin 2010]
- brain (6% of the DDC activity is located in the brain); Drosophila melanogaster [Hodgetts 2006]
- brain (AADC expression in the developing pig brain is highly expressed in the basal ganglia and the brain stem regions, and also significantly expressed in the cortex, the hippocampus and the cerebellum); Sus scrofa [Blechingberg 2010]
- brain (brain stem); Homo sapiens, Bos taurus [Zhu 1995, Siow 1990]
- brain (cerebellum); Sus scrofa, Bos taurus [Christenson 1972, Siow 1990]
- brain (cerebral cortex); Bos taurus [Siow 1990]
- brain (ddc transcripts are detected in the adult brain Hd-rR strain); Oryzias latipes [Fujimori 2009]
- brain (dopamine-producing cells in the substantia nigra); Homo sapiens, Sus scrofa, Rattus norvegicus [Bertoldi 2014]
- brain (hippocampus); Bos taurus [Siow 1990]
- brain (hypothalamus); Sus scrofa, Bos taurus [Christenson 1972, Siow 1990]
- brain (in substantia nigra); Homo sapiens [Sanchez-Jimenez 2016]
- brain (in the gray matter, AADC neurons are not only found in the region around the central canal but also in the dorsal horn, intermediate zone, and ventral horn. In the white matter a large number of glial cells are AADC-immunopositive in different spinal segments and the vast majority of these cells express oligodendrocyte and radial glial phenotypes. Additionally, a small number of AADC neurons are found in the white matter along the ventral median fissure); Rattus norvegicus [Ren 2017]
- brain (increase of AADC activity with brain development is considered to be associated with special stages of neuronal maturation and tissue differentiation); Sus scrofa [Brust 2004]
- brain (midbrain); Sus scrofa [Christenson 1972]
- brain (of larvae); Bombyx mori [Wang 2013]
- brain cortex; Macaca mulatta, Sus scrofa [Weihe 2006, Blechingberg 2010]
- brain stem (both the neuronal and the extraneuronal AADC mRNA isoforms are present at early brain developmental stages in the brain stem); Sus scrofa [Blechingberg 2010]
- branch (largest activity in young branches); Cytisus scoparius [Tocher 1972]
- breast cancer cell (different splicing variants); Homo sapiens [Sanchez-Jimenez 2016]
- cell suspension culture (from leaf); Catharanthus roseus [Liu 2014]
- cerebellum; Sus scrofa [Blechingberg 2010]
- cervical adenocarcinoma cell; Homo sapiens [Chalatsa 2011a]
- circumvallate papilla; Mus musculus [Seta 2007]
- colon; Mus musculus [Lopez-Contreras 2008]
- colon (sigmoid and transverse); Homo sapiens [Sanchez-Jimenez 2016]
- colonic cancer cell (different splicing variants); Homo sapiens [Sanchez-Jimenez 2016]
- colorectal adenocarcinoma cell (high DDC mRNA expression levels are found in well-differentiated and Dukes' stage A and B tumors); Homo sapiens [Kontos 2010]
- connective tissue (neural and non-neural type DDC); Homo sapiens [Kokkinou 2008]
- corpus striatum; Rattus norvegicus, Bos taurus, Macaca mulatta, Mus musculus [Zhu 1995, Siow 1990, DeJesus 2005, Hadjiconstantinou 2008, Duchemin 2010]
- corpus striatum (clozapine modulates AAAD activity in striatum and enhances exogenous L-DOPA decarboxylation in intact mice and mice lesioned with1-methyl-4-phenyl-1,2,3,6-tetrahydropyridine. Kinetic analysis of AAAD at 1 h showed an increase in the apparent Vmax for both the substrate L-DOPA and the cofactor pyridoxal-5'-phosphate with no changes for Km. Dopamine D4 and 5-HT2A and 5-HT1A antagonists also increase AAAD activity in striatum); Mus musculus [Neff 2006]
- diencephalon (diencephalic catecholaminergic cluster and locus caeruleus of 36-h post-fertilization zebrafish embryos); Danio rerio [Shih 2013]
- duodenum (sexual dimorphism); Mus musculus [Lopez-Contreras 2008]
- embryo (epiphysis, locus caeruleus, diencephalic catecholaminergic clusters, and raphe nuclei of 36-h post-fertilization zebrafish embryos); Danio rerio [Shih 2013]
- epidermal cell; Ceratitis capitata [Sideri 2008]
- epidermis; Drosophila melanogaster, Manduca sexta [Hodgetts 2006, Hiruma 2009]
- epidermis (of larvae); Bombyx mori [Wang 2013]
- epidermis (transcription of DDC is induced when larvae or adults are infected, transcription is induced throughout the epidermis and not specifically at the site of infection); Drosophila melanogaster [Davis 2008]
- epiphysis (ddc transcripts in embryonic CNS cells at 3 days post fertilization); Oryzias latipes [Fujimori 2009]
- epiphysis (of 36-h post-fertilization zebrafish embryos); Danio rerio [Shih 2013]
- fat pad (abdomen, detection of enzyme protein despite of absence of the mRNA sinal after reverse transcription-polymerase chain reaction); Mus musculus [Kubovcakova 2004]
- flower (weak); Cytisus scoparius [Tocher 1972]
- fruit; Solanum lycopersicum, Vitis vinifera x Vitis riparia [Tieman 2006, Pan 2012]
- fruit (high activity in dry fruits, low activity in green fruits); Cytisus scoparius [Tocher 1972]
- ganglion (stellate and cervical. Exposure of the mice to repeated stress produces significant elevation of the AADC mRNA levels in stellate ganglia); Mus musculus [Kubovcakova 2004]
- gastric cancer cell (different splicing variants); Homo sapiens [Sanchez-Jimenez 2016]
- gill; Azumapecten farreri [Zhou 2011]
- gill (no expression of ddc gene); Oryzias latipes [Fujimori 2009]
- glioblastoma cell; Homo sapiens [Chalatsa 2011a]
- gonad; Azumapecten farreri [Zhou 2011]
- gut (ddc transcripts are detected in the adult brain Hd-rR strain and in embryonic primordial cells at 3 days post fertilisation); Oryzias latipes [Fujimori 2009]
- head; Drosophila melanogaster [Hodgetts 2006]
- head (DDC transcription is induced strongly in the flies that are septically injured with Eschericia coli or Staphylococcos aureus); Drosophila melanogaster [Davis 2008]
- heart; Mus musculus [Lopez-Contreras 2008]
- heart (no expression of ddc gene); Oryzias latipes [Fujimori 2009]
- heart (right atrium, left atrium, right ventriculum, left ventriculum); Mus musculus [Kubovcakova 2004]
- heart novel imprinted dopa decarbylase gene on chromosome 11 is a 2kb transcript variant that initiates from an alternative first exon in intron 1 of the canonical Ddc transcript, it is paternally expressed in trabecular cardiomyocytes of the embryonic and neonatal heart. Imprinted gene expression is progressively downregulated in the heart during postnatal development and occurs only at low basal levels in the adult heart.; Mus musculus [Menheniott 2008]
- HEK-293 cell; Homo sapiens [Chalatsa 2011b]
- HeLa cell (expression of neural-type and non-neural DDC isoforms, although HeLa cells express full length and the alternative Alt-DDC isoforms, they do not possess enzymatic activity towards the decarboxylation of L-Dopa); Homo sapiens [Chalatsa 2011a]
- hemocyte; Azumapecten farreri [Zhou 2011]
- hemocyte (haemolymph from third instar larvae is collected and centrifuged and the sedimented haemocytes are used, surface-associated Ddc and inside localization, changes in the level of haemocyte-surface Ddc are observed during larval development, with a peak in the white pupae); Ceratitis capitata [Sideri 2008]
- hepatopancreas (highest expression of DDC mRNA); Azumapecten farreri [Zhou 2011]
- hindbrain (ddc transcripts in embryonic CNS cells at 3 days post fertilization); Oryzias latipes [Fujimori 2009]
- hippocampus; Sus scrofa [Blechingberg 2010]
- hypothalamus; Felis catus, Macaca mulatta [Kitahama 2007, Weihe 2006]
- ileal tumor cell; Homo sapiens [Uccella 2006]
- ileum (sexual dimorphism); Mus musculus [Lopez-Contreras 2008]
- ileum (terminal); Homo sapiens [Sanchez-Jimenez 2016]
- intestine; Ascaris suum [Chaudhuri 1988]
- J-82 cell (expression of neural-type and non-neural DDC isoform); Homo sapiens [Chalatsa 2011a]
- jejunum (sexual dimorphism); Mus musculus [Lopez-Contreras 2008]
- kidney; Sus scrofa, Mus musculus, Cavia porcellus, Homo sapiens, Azumapecten farreri, Rattus norvegicus [Christenson 1972, Minelli 1979, Lindström 1986, Groen 1988, Lovenberg 1971, Srinivasan 1978, Voltattorni 1979, Voltattorni 1987, Zhu 1995, Mappouras 1990, Dominici 1993, Borresen 1989, Tancini 1988, Lin 2010, Lin 2011, Zhou 2011, Barboni 1981, Bertoldi 2014]
- kidney (cortex); Homo sapiens [Sanchez-Jimenez 2016]
- kidney (ddc transcripts are detected in the adult brain Hd-rR strain); Oryzias latipes [Fujimori 2009]
- kidney (medulla and cortex); Mus musculus [Kubovcakova 2004]
- kidney (obtained from normal individuals just after sacrifice by carbon dioxide); Mus musculus [Vassiliou 2008]
- kidney (renal dopaminergic system activity in rat (3/4 nephrectomized) kidney up to 26 weeks after surgery); Rattus norvegicus [Moreira-Rodrigues 2009]
- kidney (sexual dimorphism); Mus musculus [Lopez-Contreras 2008]
- kidney cancer cell (different splicing variants); Homo sapiens [Sanchez-Jimenez 2016]
- larva (dopa decarboxylase and dopamine beta hydroxylase transcripts are detectable during the whole ontogenesis excect for the dopamine beta hydroxylase transcripts in 2-cell embryos stage. The expression level of both mRNAs increases significantly in the veliger stage, and reaches the peak in late and mid-veliger larvae, respectively. Two dopa decarboxylase immunoreactive areas are observed in the trochophore and D-hinged larvae, and then three immunoreactive areas and two immunopositive fibres formed in early and late veliger larvae, respectively); Azumapecten farreri [Zhou 2012]
- larva (integument); Calliphora vicina [Fragoulis 1975]
- larva (mature); Drosophila melanogaster [Clark 1978]
- leaf; Cytisus scoparius, Oryza sativa, Catharanthus roseus [Tocher 1972, Ishihara 2011, Sangwan 1998, Soltani 2020]
- leaf (suspension-cultured cell from leaf); Catharanthus roseus [Liu 2014]
- leukocyte (peripheral); Homo sapiens [Kokkinou 2008]
- leukocyte (peripheral leukocyte); Homo sapiens [Kokkinou 2008]
- liver; Rattus norvegicus, Mus musculus, Felis catus, Sus scrofa, Homo sapiens [Bender 1977, Lindström 1986, Bouchard 1979, Ando-Yamamoto 1987, Dominici 1987, Zhu 1995, Kubovcakova 2004, Lopez-Contreras 2008, Blechingberg 2010, Sanchez-Jimenez 2016]
- liver (ddc transcripts are detected in the adult brain Hd-rR strain); Oryzias latipes [Fujimori 2009]
- locus ceruleus; Mus musculus, Rattus norvegicus [Hadjiconstantinou 2008]
- lung (DDC is expressed in neuroendocrine differentiated cells); Homo sapiens [Sanchez-Jimenez 2016]
- lung (detection of enzyme protein despite of absence of the mRNA sinal after reverse transcription-polymerase chain reaction); Mus musculus [Kubovcakova 2004]
- lung cancer cell; Homo sapiens [Uccella 2006]
- macrophage; Homo sapiens [Kokkinou 2009]
- mantle; Azumapecten farreri [Zhou 2011]
- medulla oblongata; Felis catus, Homo sapiens [Kitahama 2007, Kitahama 2009]
- medulla oblongata (ddc transcripts in embryonic CNS cells at 3 days post fertilization); Oryzias latipes [Fujimori 2009]
- midbrain; Felis catus, Mus musculus, Rattus norvegicus, Homo sapiens [Kitahama 2007, Hadjiconstantinou 2008, Kitahama 2009]
- midbrain (ddc transcripts in embryonic CNS cells at 3 days post fertilization); Oryzias latipes [Fujimori 2009]
- muscle; Ascaris suum [Chaudhuri 1988]
- neuroblastoma cell; Homo sapiens [Chalatsa 2011a]
- neuroblastoma cell line (IMR 32, CHP-212, SH-SY5Y, SK-N-SH, SK-N-FI, SK-N-AS, SK-N-BE(2) and SK-N-DZ); Homo sapiens [Traeger 2008]
- neuron; Drosophila melanogaster, Macaca mulatta, Ceratitis capitata, Mus musculus [Hodgetts 2006, Weihe 2006, Sideri 2008, Duchemin 2010]
- neuron (AADC neurons, the shapes and sizes of AADC neurons vary according to their location); Rattus norvegicus [Ren 2017]
- neuron (striatal neurons); Homo sapiens [Eberling 2008]
- neuron (the bas-I gene encodes an AADC enzyme, expression in serotonergic and dopinergic neurons); Caenorhabditis elegans [Hare 2004]
- olfactory bulb; Macaca mulatta [Weihe 2006]
- oocyte; Xenopus laevis [Zhu 1995]
- ovary; Aedes aegypti, Ceratitis capitata, Mus musculus [Hodgetts 2006, Sideri 2008, Lopez-Contreras 2008]
- ovary (ddc transcripts are detected in the adult brain Hd-rR strain); Oryzias latipes [Fujimori 2009]
- pancreas; Mus musculus, Homo sapiens [Lopez-Contreras 2008, Sanchez-Jimenez 2016]
- pancreatic cancer cell; Homo sapiens [Uccella 2006]
- pancreatic islet; Mus musculus [Lindström 1986]
- PC-12 cell; Rattus norvegicus [Zhu 1995]
- PC-12 cell (derived from a pheochromocytoma of the rat adrenal medulla); Rattus norvegicus [Jin 2008]
- PC-12 cell (pyridoxine depletion decreases the content of the enzyme); Rattus norvegicus [Matsuda 2004]

References:
[Christenson 1972] Christenson, J.G.; Dairman, W.; Udenfrien, S. On the identity of DOPA decarboxylase and 5-hydroxytryptophan decarboxylase (1972), Proc. Natl. Acad. Sci. USA, 69, 343-347.
[Tocher 1972] Tocher, R.D.; Tocher, C.S. DOPA decarboxylase in Cytisus scoparius (1972), Phytochemistry, 11, 1661-1667.
[Bender 1977] Bender, D.A.; Coulson, W.F. Aromatic amino acid decarboxylase: pH-dependence of substrates and inhibitors (1977), Biochem. Soc. Trans., 5, 1353-1356.
[Minelli 1979] Minelli, A.; Charteris, A.T.; Voltattorni, C.B.; John, R.A. Reactions of DOPA (3,4-dihydroxyphenylalanine) decarboxylase with DOPA (1979), Biochem. J., 183, 361-368.
[Lindström 1986] Lindström, P. Aromatic-L-amino-acid decarboxylase activity in mouse pancreatic islets (1986), Biochim. Biophys. Acta, 884, 276-281.
[Groen 1988] Groen, B.W.; van der Meer, R.A.; Duine, J.A. Evidence for PQQ as cofactor in 3,4-dihydroxyphenylalanine (dopa) decarboxylase of pig kidney (1988), FEBS Lett., 237, 98-102.
[Lovenberg 1971] Lovenberg, W. Aromatic L-amino acid decarboxylase (guinea pig kidney) (1971), Methods Enzymol., 17B, 652-656.
[Fragoulis 1975] Fragoulis, E.G.; Sekeris, C.E. Purification and characteristics of DOPA-decarboxylase from the integument of Calliphora vicina larvae (1975), Arch. Biochem. Biophys., 168, 15-25.
[Clark 1978] Clark, W.C.; Pass, P.S.; Venkataraman, B.; Hodgetts, R.B. Dopa decarboxylase from Drosophila melanogaster. Purification, characterization and an analysis of mutants (1978), Mol. Gen. Genet., 162, 287-297.
[Srinivasan 1978] Srinivasan, K.; Awapara, J. Substrate specificity and other properties of dopa decarboxylase from guinea pig kidneys (1978), Biochim. Biophys. Acta, 526, 597-604.
[Voltattorni 1979] Voltattorni, C.B.; Minelli, A.; Vecchini, P.; Fiori, A.; Turano, C. Purification and characterization of 3,4-dihydroxyphenylalanine decarboxylase from pig kidney (1979), Eur. J. Biochem., 93, 181-188.
[Bouchard 1979] Bouchard, S.; Roberge, A.G. Biochemical properties and kinetic parameters of dihydroxyphenylalanine-5-hydroxytryptophan decarboxylase in brain, liver, and adrenals of cat (1979), Can. J. Biochem., 57, 1014-1018.
[Ando-Yamamoto 1987] Ando-Yamamoto, M.; Hayashi, H.; Sugiyama, H.; Fukui, H.; Watanabe, T.; Wada, H. Purification of L-DOPA decarboxylase from rat liver and production of polyclonal and monoclonal antibodies against it (1987), J. Biochem., 101, 405-414.
[Voltattorni 1987] Voltattorni, C.B.; Giartosio, A.; Turano, C. Aromatic-L-amino acid decarboxylase from pig kidney (1987), Methods Enzymol., 142, 179-187.
[Nishigaki 1988] Nishigaki, I.; Ichinose, H.; Tamai, K.; Nagatsu, T. Purification of aromatic L-amino acid decarboxylase from bovine brain with a monoclonal antibody (1988), Biochem. J., 252, 331-335.
[Dominici 1987] Dominici, P.; Tancini, B.; Barra, D.; Voltattorni, C.B. Purification and characterization of rat-liver 3,4-dihydroxyphenylalanine decarboxylase (1987), Eur. J. Biochem., 169, 209-213.
[Zhu 1995] Zhu, M.Y.; Juorio, A.V. Aromatic L-amino acid decarboxylase: biological characterization and functional role (1995), Gen. Pharmacol., 26, 681-696.
[Dluzen 1992] Dluzen, D.; Reddy, A.; McDermott, J. The aromatic amino acid decarboxylase inhibitor, NSD-1015, increases release of dopamine: response characteristics (1992), Neuropharmacology, 31, 1223-1229.
[Nasrin 1992] Nasrin, S.; Ichinose, H.; Nagatsu, T. Comparison and characteristics of bovine aromatic L-amino acid decarboxylase with human enzyme (1992), Biochim. Biophys. Acta, 1118, 318-322.
[Siow 1990] Siow, Y.L.; Dakshinamurti, K. Purification of dopa decarboxylase from bovine striatum (1990), Mol. Cell. Biochem., 94, 121-131.
[Mappouras 1990] Mappouras, D.G.; Stiakakis, J.; Fragoulis, E.G. Purification and characterization of L-DOPA decarboxylase from human kidney (1990), Mol. Cell. Biochem., 94, 147-156.
[Dominici 1993] Dominici, P.; Moore, P.S.; Voltattorni, C.B. Modified purification of L-aromatic amino acid decarboxylase from pig kidney (1993), Protein Expr. Purif., 4, 345-347.
[Borresen 1989] Borresen, T.; Klausen, N.K.; Larsen, L.; Sorensen, H. Purification and characterization of tyrosine decarboxylase and aromatic-L-amino-acid decarboxylase (1989), Biochim. Biophys. Acta, 993, 108-115.
[Tancini 1988] Tancini, B.; Dominici, P.; Simmaco, M.; Schinina, M.E.; Barra, D.; Voltattorini, C.B. Limited tryptic proteolysis of pig kidney 3,4-dihydroxyphenylalanine decarboxylase (1988), Arch. Biochem. Biophys., 260, 569-576.
[Poulikakos 2002] Poulikakos, P.; Vassilacopoulou, D.; Fragoulis, E.G. A membrane-associated form of L-DOPA decarboxylase in the white prepuparium and adult eclosion developmental stages of the mediterranean fruit fly, Ceratitis capitata (2002), Biogenic Amines, 17, 15-24.
[Poulikakos 2001] Poulikakos, P.; Vassilacopoulou, D.; Fragoulis, E.G. L-DOPA decarboxylase association with membranes in mouse brain (2001), Neurochem. Res., 26, 479-485.
[Di Fiore 2002] Di Fiore, S.; Li, Q.; Leech, M.J.; Schuster, F.; Emans, N.; Fischer, R.; Schillberg, S. Targeting tryptophan decarboxylase to selected subcellular compartments of tobacco plants affects enzyme stability and in vivo function and leads to a lesion-mimic phenotype (2002), Plant Physiol., 129, 1160-1169.
[Chang 2004] Chang, Y.T.; Sharma, R.; Marsh, J.L.; McPherson, J.D.; Bedell, J.A.; Knust, A.; Brautigam, C.; Hoffmann, G.F.; Hyland, K. Levodopa-responsive aromatic L-amino acid decarboxylase deficiency (2004), Ann. Neurol., 55, 435-438.
[Hare 2004] Hare, E.E.; Loer, C.M. Function and evolution of the serotonin-synthetic bas-1 gene and other aromatic amino acid decarboxylase genes in Caenorhabditis (2004), BMC Evol. Biol., 4, 24.
[DeJesus 2005] DeJesus, O.T.; Flores, L.G.; Murali, D.; Converse, A.K.; Bartlett, R.M.; Barnhart, T.E.; Oakes, T.R.; Nickles, R.J. Aromatic L-amino acid decarboxylase turnover in vivo in rhesus macaque striatum: a microPET study (2005), Brain Res., 1054, 55-60.
[Matsuda 2004] Matsuda, N.; Hayashi, H.; Miyatake, S.; Kuroiwa, T.; Kagamiyama, H. Instability of the apo form of aromatic L-amino acid decarboxylase in vivo and in vitro: implications for the involvement of the flexible loop that covers the active site (2004), J. Biochem., 135, 33-42.
[Neff 2006] Neff, N.H.; Wemlinger, T.A.; Duchemin, A.M.; Hadjiconstantinou, M. Clozapine modulates aromatic L-amino acid decarboxylase activity in mouse striatum (2006), J. Pharmacol. Exp. Ther., 317, 480-487.
[Brust 2004] Brust, P.; Walter, B.; Hinz, R.; Fuchtner, F.; Muller, M.; Steinbach, J.; Bauer, R. Developmental changes in the activities of aromatic amino acid decarboxylase and catechol-O-methyl transferase in the porcine brain: a positron emission tomography study (2004), Neurosci. Lett., 364, 159-163.
[Kubovcakova 2004] Kubovcakova, L.; Krizanova, O.; Kvetnansky, R. Identification of the aromatic L-amino acid decarboxylase gene expression in various mice tissues and its modulation by immobilization stress in stellate ganglia (2004), Neuroscience, 126, 375-380.
[Hodgetts 2006] Hodgetts, R.B.; OKeefe, S.L. Dopa decarboxylase: a model gene-enzyme system for studying development, behavior, and systematics (2006), Annu. Rev. Entomol., 51, 259-284.
[Kitahama 2007] Kitahama, K.; Geffard, M.; Araneda, S.; Arai, R.; Ogawa, K.; Nagatsu, I.; Pequignot, J.M. Localization of L-DOPA uptake and decarboxylating neuronal structures in the cat brain using dopamine immunohistochemistry (2007), Brain Res., 1167, 56-70.
[Weihe 2006] Weihe, E.; Depboylu, C.; Schuetz, B.; Schaefer, M.K.; Eiden, L.E. Three types of tyrosine hydroxylase-positive CNS neurons distinguished by Dopa decarboxylase and VMAT2 co-expression (2006), Cell. Mol. Neurobiol., 26, 659-678.
[Seta 2007] Seta, Y.; Kataoka, S.; Toyono, T.; Toyoshima, K. Immunohistochemical localization of aromatic L-amino acid decarboxylase in mouse taste buds and developing taste papillae (2007), Histochem. Cell Biol., 127, 415-422.
[Uccella 2006] Uccella, S.; Cerutti, R.; Vigetti, D.; Furlan, D.; Oldrini, R.; Carnevali, I.; Pelosi, G.; La Rosa, S.; Passi, A.; Capella, C. Histidine decarboxylase, DOPA decarboxylase, and vesicular monoamine transporter 2 expression in neuroendocrine tumors: immunohistochemical study and gene expression analysis (2006), J. Histochem. Cytochem., 54, 863-875.
[Margiotti 2007] Margiotti, K.; Wafa, L.A.; Cheng, H.; Novelli, G.; Nelson, C.C.; Rennie, P.S. Androgen-regulated genes differentially modulated by the androgen receptor coactivator L-dopa decarboxylase in human prostate cancer cells (2007), Mol. Cancer, 6, 38.
[Tieman 2006] Tieman, D.; Taylor, M.; Schauer, N.; Fernie, A.R.; Hanson, A.D.; Klee, H.J. Tomato aromatic amino acid decarboxylases participate in synthesis of the flavor volatiles 2-phenylethanol and 2-phenylacetaldehyde (2006), Proc. Natl. Acad. Sci. USA, 103, 8287-8292.
[Kokkinou 2008] Kokkinou, I.; Nikolouzou, E.; Hatzimanolis, A.; Fragoulis, E.G.; Vassilacopoulou, D. Expression of enzymatically active L-DOPA decarboxylase in human peripheral leukocytes (2008), Blood Cells Mol. Dis., 42, 92-98.
[Hadjiconstantinou 2008] Hadjiconstantinou, M.; Neff, N.H. Enhancing aromatic L-amino acid decarboxylase activity: implications for L-DOPA treatment in Parkinsons disease (2008), CNS Neurosci. Ther., 14, 340-351.
[Lee 2008] Lee, H.F.; Tsai, C.R.; Chi, C.S.; Chang, T.M.; Lee, H.J. Aromatic l-amino acid decarboxylase deficiency in Taiwan (2008), Eur. J. Paediatr. Neurol., 13, 135-140.
[Jin 2008] Jin, C.M.; Yang, Y.J.; Huang, H.S.; Lim, S.C.; Kai, M.; Lee, M.K. Induction of dopamine biosynthesis by l-DOPA in PC12 cells: implications of L-DOPA influx and cyclic AMP (2008), Eur. J. Pharmacol., 591, 88-95.
[Matsushita 2009] Matsushita, N.; Misu, Y.; Goshima, Y. In vivo antagonism of the behavioral responses to L-3-,4-dihydroxyphenylalanine by L-3-,4-dihydroxyphenylalanine cyclohexyl ester in conscious rats (2009), Eur. J. Pharmacol., 605, 109-113.
[Sideri 2008] Sideri, M.; Tsakas, S.; Markoutsa, E.; Lampropoulou, M.; Marmaras, V.J. Innate immunity in insects: surface-associated dopa decarboxylase-dependent pathways regulate phagocytosis, nodulation and melanization in medfly haemocytes (2008), Immunology, 123, 528-537.
[Traeger 2008] Traeger, C.; Vernby, A.; Kullman, A.; Ora, I.; Kogner, P.; Kagedal, B. mRNAs of tyrosine hydroxylase and dopa decarboxylase but not of GD2 synthase are specific for neuroblastoma minimal disease and predicts outcome for children with high-risk disease when measured at diagnosis (2008), Int. J. Cancer, 123, 2849-2855.
[Lopez-Contreras 2008] Lopez-Contreras, A.J.; Galindo, J.D.; Lopez-Garcia, C.; Castells, M.T.; Cremades, A.; Penafiel, R. Opposite sexual dimorphism of 3,4-dihydroxyphenylalanine decarboxylase in the kidney and small intestine of mice (2008), J. Endocrinol., 196, 615-624.
[Moreira-Rodrigues 2009] Moreira-Rodrigues, M.; Sampaio-Maia, B.; Pestana, M. Renal dopaminergic system activity in rat remnant kidney up to twenty-six weeks after surgery (2009), Life Sci., 84, 409-414.
[Fujimori 2009] Fujimori, K.E. Characterization of the regulatory region of the dopa decarboxylase dene in Medaka: an in vivo green fluorescent protein reporter assay combined with a simple TA-cloning method (2009), Mol. Biotechnol., 41, 224-235.
[Menheniott 2008] Menheniott, T.R.; Woodfine, K.; Schulz, R.; Wood, A.J.; Monk, D.; Giraud, A.S.; Baldwin, H.S.; Moore, G.E.; Oakey, R.J. Genomic imprinting of Dopa decarboxylase in heart and reciprocal allelic expression with neighboring Grb10 (2008), Mol. Cell. Biol., 28, 386-396.
[Davis 2008] Davis, M.M.; Primrose, D.A.; Hodgetts, R.B. A member of the p38 mitogen-activated protein kinase family is responsible for transcriptional induction of Dopa decarboxylase in the epidermis of Drosophila melanogaster during the innate immune response (2008), Mol. Cell. Biol., 28, 4883-4895.
[Vassiliou 2008] Vassiliou, A.G.; Fragoulis, E.G.; Vassilacopoulou, D. Detection, purification and identification of an endogenous inhibitor of L-dopa decarboxylase activity from human placenta (2008), Neurochem. Res., 34, 1089-1100.
[Eberling 2008] Eberling, J.L.; Jagust, W.J.; Christine, C.W.; Starr, P.; Larson, P.; Bankiewicz, K.S.; Aminoff, M.J. Results from a phase I safety trial of hAADC gene therapy for Parkinson disease (2008), Neurology, 70, 1980-1983.
[Lin 2010] Lin, Y.L.; Gao, J. Internal proton transfer in the external pyridoxal 5'-phosphate Schiff base in dopa decarboxylase (2010), Biochemistry, 49, 84-94.
[Ide 2010] Ide, S.; Sasaki, M.; Kato, M.; Shiihara, T.; Kinoshita, S.; Takahashi, J.Y.; Goto, Y. Abnormal glucose metabolism in aromatic L-amino acid decarboxylase deficiency (2010), Brain Dev., 32, 506-510.
[Blechingberg 2010] Blechingberg, J.; Holm, I.E.; Johansen, M.G.; B?rglum, A.D.; Nielsen, A.L. Aromatic L-amino acid decarboxylase expression profiling and isoform detection in the developing porcine brain (2010), Brain Res., 1308, 1-13.
[Gil 2010] Gil, S.; Park, C.; Lee, J.; Koh, H. The roles of striatal serotonin and L-amino-acid decarboxylase on L-DOPA-induced dyskinesia in a hemiparkinsonian rat model (2010), Cell. Mol. Neurobiol., 30, 817-825.
[Hiruma 2009] Hiruma, K.; Riddiford, L.M. The molecular mechanisms of cuticular melanization: the ecdysone cascade leading to dopa decarboxylase expression in Manduca sexta (2009), Insect Biochem. Mol. Biol., 39, 245-253.
[Kitahama 2009] Kitahama, K.; Ikemoto, K.; Jouvet, A.; Araneda, S.; Nagatsu, I.; Raynaud, B.; Nishimura, A.; Nishi, K.; Niwa, S. Aromatic L-amino acid decarboxylase-immunoreactive structures in human midbrain, pons, and medulla (2009), J. Chem. Neuroanat., 38, 130-140.
[Allen 2010] Allen, G.F.; Neergheen, V.; Oppenheim, M.; Fitzgerald, J.C.; Footitt, E.; Hyland, K.; Clayton, P.T.; Land, J.M.; Heales, S.J. Pyridoxal 5’-phosphate deficiency causes a loss of aromatic L-amino acid decarboxylase in patients and human neuroblastoma cells, implications for aromatic L-amino acid decarboxylase and vitamin B(6) deficiency states (2010), J. Neurochem., 114, 87-96.
[Kokkinou 2009] Kokkinou, I.; Fragoulis, E.G.; Vassilacopoulou, D. The U937 macrophage cell line expresses enzymatically active L-Dopa decarboxylase (2009), J. Neuroimmunol., 216, 51-58.
[Allen 2009] Allen, G.F.; Land, J.M.; Heales, S.J. A new perspective on the treatment of aromatic L-amino acid decarboxylase deficiency (2009), Mol. Genet. Metab., 97, 6-14.
[Kontos 2010] Kontos, C.K.; Papadopoulos, I.N.; Fragoulis, E.G.; Scorilas, A. Quantitative expression analysis and prognostic significance of L-DOPA decarboxylase in colorectal adenocarcinoma (2010), Br. J. Cancer, 102, 1384-1390.
[Lin 2011] Lin, Y.L.; Gao, J. Kinetic isotope effects of L-Dopa decarboxylase (2011), J. Am. Chem. Soc., 133, 4398-4403.
[Duchemin 2010] Duchemin, A.M.; Neff, N.H.; Hadjiconstantinou, M. Aromatic L-amino acid decarboxylase phosphorylation and activation by PKGIalpha in vitro (2010), J. Neurochem., 114, 542-552.
[Chalatsa 2011a] Chalatsa, I.; Nikolouzou, E.; Fragoulis, E.G.; Vassilacopoulou, D. L-Dopa decarboxylase expression profile in human cancer cells (2011), Mol. Biol. Rep., 38, 1005-1011.
[Pan 2012] Pan, Q.H.; Chen, F.; Zhu, B.Q.; Ma, L.Y.; Li, L.; Li, J.M. Molecular cloning and expression of gene encoding aromatic amino acid decarboxylase in Vidal blanc grape berries (2012), Mol. Biol. Rep., 39, 4319-4325.
[Chalatsa 2011b] Chalatsa, I.; Fragoulis, E.G.; Vassilacopoulou, D. Release of membrane-associated L-dopa decarboxylase from human cells (2011), Neurochem. Res., 36, 1426-1434.
[Ishihara 2011] Ishihara, A.; Nakao, T.; Mashimo, Y.; Murai, M.; Ichimaru, N.; Tanaka, C.; Nakajima, H.; Wakasa, K.; Miyagawa, H. Probing the role of tryptophan-derived secondary metabolism in defense responses against Bipolaris oryzae infection in rice leaves by a suicide substrate of tryptophan decarboxylase (2011), Phytochemistry, 72, 7-13.
[Zhou 2011] Zhou, Z.; Yang, J.; Wang, L.; Zhang, H.; Gao, Y.; Shi, X.; Wang, M.; Kong, P.; Qiu, L.; Song, L. A Dopa decarboxylase modulating the immune response of scallop Chlamys farreri (2011), PLoS ONE, 6, e18596.
[Zhou 2012] Zhou, Z.; Wang, L.; Shi, X.; Yue, F.; Wang, M.; Zhang, H.; Song, L. The expression of dopa decarboxylase and dopamine beta hydroxylase and their responding to bacterial challenge during the ontogenesis of scallop Chlamys farreri (2012), Fish Shellfish Immunol., 33, 67-74.
[Koyanagi 2012] Koyanagi, T.; Nakagawa, A.; Sakurama, H.; Yamamoto, K.; Sakurai, N.; Takagi, Y.; Minami, H.; Katayama, T.; Kumagai, H. Eukaryotic-type aromatic amino acid decarboxylase from the root colonizer Pseudomonas putida is highly specific for 3,4-dihydroxyphenyl-L-alanine, an allelochemical in the rhizosphere (2012), Microbiology, 158, 2965-2974.
[Wang 2013] Wang, M.X.; Cai, Z.Z.; Lu, Y.; Xin, H.H.; Chen, R.T.; Liang, S.; Singh, C.O.; Kim, J.N.; Niu, Y.S.; Miao, Y.G. Expression and functions of dopa decarboxylase in the silkworm, Bombyx mori was regulated by molting hormone (2013), Mol. Biol. Rep., 40, 4115-4122.
[Shih 2013] Shih, D.F.; Hsiao, C.D.; Min, M.Y.; Lai, W.S.; Yang, C.W.; Lee, W.T.; Lee, S.J. Aromatic L-amino acid decarboxylase (AADC) is crucial for brain development and motor functions (2013), PLoS ONE, 8, e71741.
[Pandey 2016] Pandey, S.S.; Singh, S.; Babu, C.S.; Shanker, K.; Srivastava, N.K.; Shukla, A.K.; Kalra, A. Fungal endophytes of Catharanthus roseus enhance vindoline content by modulating structural and regulatory genes related to terpenoid indole alkaloid biosynthesis (2016), Sci. Rep., 6, 26583 .
[Liu 2014] Liu, J.; Zhu, J.; Tang, L.; Wen, W.; Lv, S.; Yu, R. Enhancement of vindoline and vinblastine production in suspension-cultured cells of Catharanthus roseus by artemisinic acid elicitation (2014), World J. Microbiol. Biotechnol., 30, 175-180 .
[Sangwan 1998] Sangwan, R.S.; Mishra, S.; Kumar, S. Direct fluorometry of phase-extracted tryptamine-based fast quantitative assay of L-tryptophan decarboxylase from Catharanthus roseus leaf (1998), Anal. Biochem., 255, 39-46 .
[Barboni 1981] Barboni, E.; Borri Voltattorni, C.; DErme, M.; Fiori, A.; Minelli, A.; Rosei, M.; Turano, C. An abnormal reaction occurring in the presence of L-aromatic aminoacid decarboxylase (1981), Biochem. Biophys. Res. Commun., 99, 576-583 .
[Chaudhuri 1988] Chaudhuri, J.; Martin, R.; Donahue, M. Tryptophan hydroxylase and aromatic l-amino acid decarboxylase activities in the tissues of adult Ascaris suum (1988), Int. J. Parasitol., 18, 341-346 .
[Bertoldi 2014] Bertoldi, M. Mammalian dopa decarboxylase structure, catalytic activity and inhibition (2014), Arch. Biochem. Biophys., 546, 1-7 .
[Ren 2017] Ren, L.Q.; Chen, M.; Hultborn, H.; Guo, S.; Zhang, Y.; Zhang, M. Heterogenic distribution of aromatic L-amino acid decarboxylase neurons in the rat spinal cord (2017), Front. Integr. Neurosci., 11, 31 .
[Sanchez-Jimenez 2016] Sanchez-Jimenez, F.; Pino-Angeles, A.; Rodriguez-Lopez, R.; Morales, M.; Urdiales, J.L. Structural and functional analogies and differences between histidine decarboxylase and aromatic l-amino acid decarboxylase molecular networks biomedical implications (2016), Pharmacol. Res., 114, 90-102 .
[Soltani 2020] Soltani, N.; Nazarian-Firouzabadi, F.; Shafeinia, A.; Sadr, A.S.; Shirali, M. The expression of terpenoid indole alkaloid (TIAs) pathway genes in Catharanthus roseus in response to salicylic acid treatment (2020), Mol. Biol. Rep., 47, 7009-7016 .